Aminohydroquinone
KEGG compound C14604

## Properties
* Formula: C6H7NO2
* Exact mass: 125.0477
* Mol weight: 125.13

## Reactions
* 3-Hydroxyaminophenol <=> Aminohydroquinone (R06988, EC 5.4.4.3)
* Aminohydroquinone + H2O <=> Benzene-1,2,4-triol + Ammonia (R09287)

## Pathways
* Aminobenzoate degradation (map00627)
* Microbial metabolism in diverse environments (map01120)

## Cross-references
* PubChem: 17395604
* J-GLOBAL: J305.036J
